3-Formylsalicylic acid (cpd09799) in ModelSEED biochemistry

formula C8H5O4, charge -1, mass 165.0; SMILES O=Cc1cccc(C(=O)[O-])c1O; InChIKey YOEUNKPREOJHBW-UHFFFAOYSA-M

Synonyms: 2-Hydroxyisophthalaldehydic acid

KEGG C14096

Formed in:
- H2O + 2-Hydroxy-3-carboxybenzalpyruvate <=> Pyruvate + 3-Formylsalicylic acid (rxn04732, EC 4.2.1.-)
Consumed in:
- H2O + O2 + 3-Formylsalicylic acid => H2O2 + H+ + 2-Hydroxyisophthalic acid (rxn04733, EC 1.2.3.-)